EC 3.1.13.1: exoribonuclease II (BRENDA) (part 1 of 4)
Reaction: Exonucleolytic cleavage in the 3'- to 5'- direction to yield nucleoside 5'-phosphates
Class: Hydrolases > Acting on ester bonds > Exoribonucleases producing 5′-phosphomonoesters
Synonyms: More, ribonuclease II, ribonuclease Q, RNase, RNase II, RNase A, RNR, 3’-5’exoribonuclease, exonuclease ISG20, 3'-5'exoribonuclease, Dis, Rrp44, Dis3, RNase-2, RNase R, Ribonuclease R, ribonuclease 2, RNase 2, RNaseR, Rnb, RNR1, RC-RNase 2, AB205_0003320, 5'->3' exoribonuclease 2, XRN2, PfRNase II
MetaCyc pathways: tRNA processing

Protein:
- Escherichia coli, Homo sapiens, Saccharomyces cerevisiae, Lacticaseibacillus casei, Rattus norvegicus, Spinacia oleracea, Bacillus subtilis, Drosophila melanogaster, Arabidopsis thaliana, Caenorhabditis elegans, Chlamydomonas sp., Drosophila sp. (in: flies), Embryophyta, Haloferax volcanii, Mammalia, Streptomyces coelicolor, uncultured Gammaproteobacteria bacterium, Chelonia mydas, Escherichia coli JM83, Saccharomyces cerevisiae YJJ, Legionella pneumophila, Legionella pneumophila JR32, Escherichia coli SK4803, Salmonella enterica subsp. enterica serovar Typhimurium, Synechocystis sp., Plasmodium falciparum [Spahr 1964, Nossal 1968, Schmidt 1978, Gupta 1977, Ning Kwan 1977, Stevens 1978, Keir 1964, Kumagai 1979, Kumagai 1985, Cannistraro 1999, Piedade 1995, Coburn 1996, Li 1994, Caruccio 1994, Hsu-Ching 1991, Guarneros 1991, Mitchell 1997, Krishna 1973, Oussenko 2000, Cannistraro 2001, Burkard 2000, Andrulis 2002, Chekanova 2002, Jiang 2002, Espert 2006]
- further papers [Espert 2005, Bollenbach 2004, Amblar 2006, Zuo 2006, Dziembowski 2007, Mohanty 2007, Wang 2007, Katekaew 2006, Awano 2008, Barbas 2008, Ueki 2008, Nordick 2008, Charpentier 2008, Vincent 2009, Arraiano 2008, Domingues 2009, Garza-Sanchez 2009, Matos 2010, Matos 2011, Matos 2012, Zhang 2015]
- and BL21(DE3); Escherichia coli, Escherichia coli JM109 [Amblar 2005]
- and strain 29-13; Trypanosoma brucei, Trypanosoma brucei 427 [Brecht 2005]
- carrying the mutant allele rnb296, single substitution of aspartate 209 for asparagine; no activity in Escherichia coli, no activity in Escherichia coli SK4803 [Amblar 2005]
- cyanobacteria; Synechocystis sp. [Bollenbach 2004]
- except Halobacterium species NRC-1; no activity in archaebacteria [Bollenbach 2004]
- human ERI-1, orthologue to Caenorhabditis elegans ERI-1; Homo sapiens [Kennedy 2004]
- mouse; Mus musculus [Sporn 1969]
- nematode, CB4856, ERI-1 mutants (mg366); Caenorhabditis elegans [Kennedy 2004]
- potato; Solanum tuberosum [Gagliardi 2001]
- starin BJ5464; Saccharomyces cerevisiae, Saccharomyces cerevisiae BJ5464 [Stevens 2001]
- A0A2G9RV63 (i.e. Rana catesbeiana); Lithobates catesbeianus [Hsu 2015]
- dis3 (P37202); Schizosaccharomyces pombe [Murakami 2007]
- DIS3 (Q08162); Saccharomyces cerevisiae [Lorentzen 2008]
- DSS1 (P39112) (mitochondrial precursor); Saccharomyces cerevisiae [Schneider 2007]
- rnb (P30850); Escherichia coli, Escherichia coli SK5689 [Amblar 2007, McVey 2006, Frazao 2006, Barbas 2008, Barbas 2009, Lu 2014, Lu 2013, Reis 2019, Song 2016]
- rnr (C6GKN7) (strains T4 and TIGR4); Streptococcus pneumoniae [Domingues 2009]
- rnr (P21499), rnb (P30850); Escherichia coli [Pobre 2015]
- RNR1 (Q6NQJ6); Arabidopsis thaliana [Germain 2012]
- rpsF (Q88DE8); Pseudomonas putida, Pseudomonas putida KT 2240 [Fonseca 2008]
- XRN2 (Q9H0D6); Homo sapiens [Rother 2016]

Reaction and mechanism:
- Exonucleolytic cleavage in the 3'- to 5'- direction to yield nucleoside 5'-phosphates (acts in a processive manner); Escherichia coli, Homo sapiens, Saccharomyces cerevisiae, Mus musculus, Rattus norvegicus [Nossal 1968, Ning Kwan 1977, Stevens 1978, Sporn 1969, Kumagai 1979, Cannistraro 1999, Coburn 1996, Li 1994, Guarneros 1991, Mitchell 1997]
- Exonucleolytic cleavage in the 3'- to 5'- direction to yield nucleoside 5'-phosphates (can act as a endonuclease too); Escherichia coli, Lacticaseibacillus casei [Spahr 1964, Keir 1964]
- Exonucleolytic cleavage in the 3'- to 5'- direction to yield nucleoside 5'-phosphates (sensitive to RNA secondary structures); Escherichia coli [Piedade 1995]

Natural substrates and products:
- Dis3 is responsible for exosome core activity; Saccharomyces cerevisiae [Dziembowski 2007]
- RNase II degrades RNA hydrolytically in the 3' to 5' direction in a processive and sequence independent manner. RNase II activity is impaired by double-stranded RNAs; Escherichia coli [Matos 2011]
- RNase II is a hydrolytic exoribonuclease that processively degrades RNA in the 3'-5' direction, is sensitive to secondary structures, it is also known to stall before it reaches a double-stranded region. Although RNase II degrading activity is sequence-independent, its favourite substrate is poly(A) tails. RNase II rapidly degrades poly (A) tails, but it halts if it finds secondary structures such as the Rho-independent terminators. The degradation of polyadenylated stretches by RNase II can paradoxically protect some RNAs because the other exoribonucleases (PNPase and RNase R) need a short poly(A) tail as a toehold in order to degrade secondary structures; Escherichia coli [Pobre 2015]
- RNase II is one of the major enzymes involved in mRNA processing. If the CSD is limiting the action of RNase II in vivo, it may play an important role working as a brake and thus preventing the massive degradation of RNA; Escherichia coli, Escherichia coli SK4803 [Arraiano 2008]
- RNase R is a 3'-5'-exoribonuclease that is very processive and can efficiently digest RNAs having extensive secondary structures, such as rRNA, RNAs containing repetitive extragenic palindromic (REP) sequences, or the transfer-messenger RNA required for trans-translation.; Pseudomonas putida, Pseudomonas putida KT 2240 [Fonseca 2008]
- RNase R is a hydrolytic exoribonuclease that processively degrades RNA in the 3'-5' direction. RNase R can easily degrade highly structured RNAs, but requires a single stranded region in order to be able to bind to the substrates. It was shown to be a key enzyme involved in the degradation of polyadenylated RNA; Escherichia coli [Pobre 2015]
- RNase R is also involved in the processing of 16S and 5S rRNA; Pseudomonas putida, Pseudomonas putida KT 2240 [Fonseca 2008]
- RNase activity of Dis3 is required for proper kinetochore formation and establishment of kinetochore-microtubule interactions. Dis3 is suggested to contribute to kinetochore formation through an involvement in heterochromatic silencing at both outer centromeric repeats and within the central core region; Schizosaccharomyces pombe [Murakami 2007]
- The absence of RNase R leads to moderate increases in the mRNA levels of some RNases and RNA helicases, but other RNases and RNA helicases are not affected.; Pseudomonas putida, Pseudomonas putida KT 2240 [Fonseca 2008]
- at optimal (37°C) or elevated (42°C) growth temperatures, the loss of RNase R in the RNase R mutant has no major consequence on bacterial growth and has a moderate impact on normal gene regulation. At lower temperatures (25°C or 30°C), the loss of RNase R has a significant impact on bacterial growth and results in the accumulation of structured RNA degradation products. Concurrently, gene regulation is affected and specifically results in an increased expression of the competence regulon. Loss of the exoribonuclease activity of RNase R is sufficient to induce competence development, a genetically programmed process normally triggered as a response to environmental stimuli. The temperature-dependent expression of competence genes in the rnr mutant is independent of previously identified competence regulators. The rnr mutant is competent for genetic transformation. RNase R is dispensable for the intracellular multiplication of Legionella pneumophila in both human and protozoan hosts. A physiological role of RNase R is to eliminate structured RNA molecules that are stabilized by low temperature, which in turn may affect regulatory networks, compromising adaptation to cold and thus resulting in decreased viability; Legionella pneumophila, Legionella pneumophila JR32 [Charpentier 2008]
- interactions between NKRF, 5'->3' exoribonuclease 2 (XRN2) and the negative elongation factor (NELF)-E in HeLa cells; Homo sapiens [Rother 2016]
- mRNA is a direct substrate for RNase R; Pseudomonas putida, Pseudomonas putida KT 2240 [Fonseca 2008]
- the base preference for RNase 2 is UpG; Lithobates catesbeianus [Hsu 2015]
- the enzyme is involed in processing of polycistronic tRNA transcripts. Polynucleotide phosphorylase (PNPase) and RNase II are required for the removal of the 3 Rho-dependent terminator sequences; Escherichia coli [Mohanty 2007]
- mRNA + H2O -> 5'-phosphomononucleotides; Escherichia coli, Spinacia oleracea [Piedade 1995, Hsu-Ching 1991, Guarneros 1991]
- precursor tRNA + H2O -> mature tRNA + 5'-phosphomononucleotides; Escherichia coli [Schmidt 1978, Li 1994]
- RNA + H2O -> phosphomononucleotides (RNA turnover); Pseudomonas putida, Pseudomonas putida KT 2240 [Fonseca 2008]
- RNA -> 5'-phosphomononucleotides (3' to 5'direction only); Escherichia coli [Cannistraro 2001]
- RNA -> nucleoside 5'-monophosphate; Arabidopsis thaliana [Chekanova 2002]
- ss RNA + H2O -> 5'-phosphomononucleotides; Escherichia coli, Homo sapiens, Saccharomyces cerevisiae, Lacticaseibacillus casei, Mus musculus, Rattus norvegicus, Spinacia oleracea [Spahr 1964, Nossal 1968, Schmidt 1978, Gupta 1977, Ning Kwan 1977, Stevens 1978, Keir 1964, Sporn 1969, Kumagai 1979, Kumagai 1985, Cannistraro 1999, Piedade 1995, Coburn 1996, Li 1994, Caruccio 1994, Hsu-Ching 1991, Guarneros 1991, Mitchell 1997]
- tRNAiMet + H2O -> ? (complete degradation of the hypomodified tRNA requires both Rrp44 and the poly(A) polymerase activity of TRAMP. The intact exosome lacking only the catalytic activity of Rrp44 fails to degrade tRNAi Met, showing this to be a specific Rrp44 substrate); Saccharomyces cerevisiae [Schneider 2007]

Substrates and products:
- 3'-phosphorylated RNA is not hydrolyzed; Mus musculus, Rattus norvegicus, Homo sapiens [Sporn 1969, Kumagai 1985, Caruccio 1994]
- DNA oligomers with stem-loop structures are not hydrolyzed; Escherichia coli [Cannistraro 1999]
- RNase II is only able to cleave DNA bases when having a ribose in the 2nd or the 4th positions; Escherichia coli [Barbas 2009]
- RNase activity of PNPase is critical for its cold shock function, while its polymerization activity is dispensable. In vivo counterpart of PNPase that can compensate for its absence at low temperature reveals only one protein, another 3'-to-5' exonuclease, RNase II. RNase R, which is cold inducible, cannot complement the cold shock function of PNPase; Escherichia coli, Escherichia coli JM83 [Awano 2008]
- Tyr253 and Phe358 are not essential for catalysis by RNase II. Tyr253 seems to be a critical residue in setting the smallest product generated by RNase II, thus being important for the stabilization of the 3'-end of the RNA molecule. Tyr253 is highly conserved and equivalent residues are present in many RNase II family members. Phe358 can be preventing a faster degradation of the RNA by stalling its translocation, probably due to the stacking of its aromatic ring between the bases of contiguous nucleotides. Asp201, Asp207, Asp209, and Asp210 are located in the RNase II active site. These residues are not equivalent and their functions in RNA metabolism are distinct, whereby Asp209 is the only residue essential for RNase II activity; Escherichia coli [Barbas 2008]
- capped mRNA is not hydrolyzed; Saccharomyces cerevisiae [Stevens 1978]
- cold-shock domains of RNase R appear to play a role in substrate recruitment, whereas the S1 domain is most likely required to position substrates for efficient catalysis. The nuclease domain alone, devoid of the cold-shock and S1 domains, is sufficient for RNase R to bind and degrade structured RNAs. RNase R binds RNA more tightly than the nuclease domain of RNase II; Escherichia coli [Vincent 2009]
- does not catalyze degradation of double-stranded RNA. RNase II has a CSD domain at the N-terminal end of the protein, a central RNB catalytic domain, and an S1 RNA-binding domain at the C-terminus. S1 domain is highly important for RNase II activity and its contribution to productive RNA binding is much more important than that of the CSD domain. This domain somehow prevents the rapid degradation of RNA by RNase II, which may be highly important to overall mRNA decay in Escherichia coli; Escherichia coli, Escherichia coli SK4803 [Arraiano 2008]
- ds DNA is not hydrolyzed; Homo sapiens [Ning Kwan 1977]
- ds RNA is not hydrolyzed; Homo sapiens [Ning Kwan 1977]
- enzyme has no preference for poly(A) or randomized sequenced RNA; Synechocystis sp. [Matos 2012]
- except for the more loosely associated Rtf1, the remaining components Paf1, Ctr9, Cdc73, and Leo1 of the Paf1 complex stay stably associated with one another in an RNase-resistant complex after dissociation from Pol II and chromatin; Saccharomyces cerevisiae, Saccharomyces cerevisiae YJJ [Nordick 2008]
- helical RNA is not hydrolyzed; Escherichia coli [Nossal 1968]
- poly(G) is not hydrolyzed; Rattus norvegicus [Kumagai 1979]
- stem-loop structured RNA is not hydrolyzed; Escherichia coli [Guarneros 1991]
- the enzyme substrate is a 30mer oligoribonucleotide (5' CCCGACACCAACCACUAAAAAAAAAAAAAA-3') labeled at 5'-end with [c-32P]ATP through T4 polynucleotide kinase; Escherichia coli, Escherichia coli SK5689 [Reis 2019]
- 5' end-labeled pre-tRNASer + H2O -> ? (degradation of pre-tRNASer in a processive manner, leaving a short oligonucleotide (about 3nt) product); Saccharomyces cerevisiae [Schneider 2007]
- A(17) + H2O -> AMP + ? (full-length RNase R has similar activity on both poly(A) and A(17) substrates. Full-length RNase II is 20fold more active on A(17) than full-length RNase R); Escherichia coli [Vincent 2009]
- A(4) + H2O -> AMP + ? (poor substrate, is degraded by RNase R 400fold more slowly than A(17)); Escherichia coli [Vincent 2009]
- dsRNA + H2O -> ?; Caenorhabditis elegans, Escherichia coli, Synechocystis sp. [Kennedy 2004, Vincent 2009, Matos 2012]
- dsRNA + H2O -> ? (Rrp44 is very efficient in degrading a duplex with a 30 overhang of 14 nucleotides and is inactive with overhangs as short as 2 or 3 nucleotides); Saccharomyces cerevisiae [Lorentzen 2008]
- duplex RNA + H2O -> ?; Homo sapiens [Caruccio 1994]
- m-RNA + H2O -> ? (SL9A, containing one stem-loop structure, and malE-malF operon, containing two stem-loop structures); Escherichia coli, Escherichia coli JM109 [Amblar 2005]
- mRNA + H2O -> 5'-phosphomononucleotide; Mammalia, Drosophila sp. (in: flies), Escherichia coli, Homo sapiens, Saccharomyces cerevisiae, Haloferax volcanii, Caenorhabditis elegans, Embryophyta, Streptomyces coelicolor, Chlamydomonas sp., Synechocystis sp., uncultured Gammaproteobacteria bacterium [Bollenbach 2004]
- mRNA + H2O -> 5'-phosphomononucleotides; Homo sapiens [Ning Kwan 1977, Caruccio 1994]
- mRNA + H2O -> 5'-phosphomononucleotides (mRNA-degradation); Escherichia coli [Mitchell 1997]
- mRNA + H2O -> 5'-phosphomononucleotides (mRNA-maturation); Spinacia oleracea [Hsu-Ching 1991]
- mRNA + H2O -> 5'-phosphomononucleotides (synthetic mRNA substrates, either with or without a poly(A) tail, turn out to be a good choice for mimicking the actual in vivo enzyme substrates); Escherichia coli, Escherichia coli SK4803 [Arraiano 2008]
- mRNA + H2O -> ? (purified RNase II is unable to directly catalyse A-site cleavage in vitro, RNase II-catalysed degradation of mRNA to the ribosome border is a prerequisite for A-site cleavage. Degrades ribosome-bound mRNA to positions +18 nucleotides downstream of the ribosomal A site); Escherichia coli [Garza-Sanchez 2009]
- oligonucleotide + H2O -> ?; Escherichia coli [Amblar 2006]
- oligoribonucleotide + H2O -> ? (final end product of RNase II is 4-nt, whereas for RNase R it is a 2-nt fragment); Escherichia coli [Barbas 2008]
- oligoribonucleotide + H2O -> ? (final end product of Rrp44 is 4-nt); Homo sapiens [Barbas 2008]
- petD3 RNA + H2O -> 5'-phosphomononucleotides (product: products detected are exclusively nucleotide monophosphates); Synechocystis sp. [Matos 2012]
- poly (A) -> 5'-AMP; Saccharomyces cerevisiae, Saccharomyces cerevisiae BJ5464 [Stevens 2001]
- poly(A) + H2O -> 5'-AMP + oligo(A) (RNase II has a strong preference for poly(A) stretches and is highly efficient in degrading poly(A) tails. RNase II is responsible for 90% of the exonucleolytic degradation of synthetic RNA poly(A) homopolymers); Escherichia coli, Escherichia coli SK4803 [Arraiano 2008]
- poly(A) + H2O -> 5'-AMP + oligo(A) (full-length RNase R has similar activity on both poly(A) and A(17) substrates); Escherichia coli [Vincent 2009]
- poly(A) + H2O -> 5'-AMP + oligonucleotide; Escherichia coli, Homo sapiens, Saccharomyces cerevisiae, Mus musculus, Rattus norvegicus [Nossal 1968, Ning Kwan 1977, Stevens 1978, Sporn 1969, Kumagai 1979, Kumagai 1985, Caruccio 1994]
- poly(A) + H2O -> 5'-AMP + oligonucleotide (35-nucleotide poly(A) chain, RNase II final end product contains four nucleotides, while RNase R renders a two-nucleotide fragment as the final product); Salmonella enterica subsp. enterica serovar Typhimurium [Domingues 2009]
- poly(A) + H2O -> 5'-AMP + oligonucleotide (35-nucleotide poly(A) chain, RNase R renders a two-nucleotide fragment as the final product); Streptococcus pneumoniae [Domingues 2009]
- poly(A) + H2O -> 5'-AMP + oligonucleotide (35-nucleotide poly(A) chain, Tyr-313 and Glu-390 are crucial for RNA specificity of RNase II, Arg-500 residue in the active site is crucial for activity but not for RNA binding. Inside the cavity the unique specific contacts for ribose established by RNase II are those with the 2nd and 4th nucleotides from the 3'-end of the RNA molecule. These contacts are necessary and sufficient for cleavage to occur, and therefore, they seem to be responsible for the RNA specificity versus DNA in RNase II); Escherichia coli [Barbas 2009]
- poly(A) + H2O -> ?; Mammalia, Drosophila sp. (in: flies), Escherichia coli, Homo sapiens, Saccharomyces cerevisiae, Haloferax volcanii, Caenorhabditis elegans, Embryophyta, Streptomyces coelicolor, Chlamydomonas sp., Synechocystis sp., uncultured Gammaproteobacteria bacterium [Bollenbach 2004, Amblar 2006]
- poly(A) + H2O -> ? (product: in presence of 50 nM of protein, the final product released is a 5 nt fragment.When a higher protein concentration, 250 nM, is used the protein is able to release a 4 nt end-product); Synechocystis sp. [Matos 2012]
- poly(A) -> 5'-AMP; Escherichia coli [Cannistraro 2001]
- poly(C) + H2O -> 5'-CMP + oligonucleotide; Homo sapiens, Rattus norvegicus, Escherichia coli [Ning Kwan 1977, Kumagai 1979, Cannistraro 1999]
- poly(C) -> 5'-CMP; Escherichia coli [Cannistraro 2001]
- poly(G) -> 5'-GMP; Escherichia coli [Cannistraro 2001]
- poly(U) + H2O -> 5'-UMP + oligonucleotide; Escherichia coli, Rattus norvegicus [Spahr 1964, Kumagai 1979]
- poly(U) -> 5'-UMP; Escherichia coli [Cannistraro 2001]
- poly[8-3H]adenylic acid + H2O -> ? (linear substrate, activity below 325 UE·micro g-1); Escherichia coli, Escherichia coli JM109 [Amblar 2005]
- polyadenosine + H2O -> ?; Escherichia coli [Cannistraro 2001]
- polyadenosine -> ? (23 units oligonucleotide); Arabidopsis thaliana [Chekanova 2002]
- RNA -> 5'-phosphomononucleotides (Tyrosine aminotransferase RNA with 5'-phosphate terminus); Saccharomyces cerevisiae, Saccharomyces cerevisiae BJ5464 [Stevens 2001]
- RNA -> 5'-phosphomononucleotides (synthesized using T3 RNA polimerase); Solanum tuberosum [Gagliardi 2001]
- rRNA + H2O -> ?; Saccharomyces cerevisiae, Saccharomyces cerevisiae YJJ [Nordick 2008]
- rRNA + H2O -> ? (RNase R); Escherichia coli, Escherichia coli JM83 [Awano 2008]
- rRNA -> 5'-phosphomononucleotides; Saccharomyces cerevisiae, Saccharomyces cerevisiae BJ5464 [Stevens 2001]
- siRNA + H2O -> ? (with 2-nt 3 overhangs); Caenorhabditis elegans [Kennedy 2004]
- siRNA + H2O -> ? (with 2-nt 3' overhangs); Homo sapiens [Kennedy 2004]
- ss RNA oligonucleotides with chain lengths less than seven + H2O -> 5'-phosphomononucleotides (at high concentrations); Escherichia coli [Nossal 1968]
- ssRNA + H2O -> ?; Escherichia coli, Escherichia coli SK4803 [Arraiano 2008]
- ssRNA + H2O -> ? (50fold higher affinity for ssRNA than for a corresponding ssDNA oligonucleotide); Saccharomyces cerevisiae [Lorentzen 2008]
- ssRNA + H2O -> ? (product: release of a 4 nt fragment); Synechocystis sp. [Matos 2012]
- T4 mRNA + H2O -> 5'-phosphomononucleotides; Escherichia coli [Gupta 1977]
- tRNA + H2O -> ? (RNase BN); Escherichia coli [Schmidt 1978]
- tRNA + H2O -> ? (poor substrate); Escherichia coli [Nossal 1968]
- tRNA + H2O -> ? (tRNA-maturation); Escherichia coli [Li 1994]
- tRNA -> ? (tRNA from Escherichia coli); Homo sapiens [Jiang 2002]

References:
[Spahr 1964] Spahr, P.F. Purification and properties of ribonuclease II from Escherichia coli (1964), J. Biol. Chem., 239, 3716-3726.
[Nossal 1968] Nossal, N.G.; Singer, M.F. The processive degradation of individual polyribonucleotide chains. I. Escherichia coli ribonuclease II (1968), J. Biol. Chem., 243, 913-922.
[Schmidt 1978] Schmidt, F.J.; McClain, W.H. An Escherichia coli ribonuclease which removes an extra nucleotide from a biosynthetic intermediate of bacteriophage T4 proline transfer RNA (1978), Nucleic Acids Res., 5, 4129-4139.
[Gupta 1977] Gupta, R.S.; Kasai, T.; Schlessinger, D. Purification and some novel properties of Escherichia coli RNase II (1977), J. Biol. Chem., 252, 8945-8949.
[Ning Kwan 1977] Ning Kwan, C. A cytoplasmic exoribonuclease from HeLa cells (1977), Biochim. Biophys. Acta, 479, 322-331.
[Stevens 1978] Stevens, A. An exoribonuclease from Saccharomyces cerevisiae: effect of modifications of 5'-end groups on the hydrolysis of substrates to 5'-mononucleotides (1978), Biochem. Biophys. Res. Commun., 81, 656-661.
[Keir 1964] Keir, H.M.; Mathog, R.H.; Carter, C.E. Purification of a potassium ion-activated RNA, 5'-phosphodiesterase from Lactobacillus casei (1964), Biochemistry, 3, 1188-1193.
[Sporn 1969] Sporn, M.B.; Lazarus, H.M.; Smith, J.M.; Henderson, W.R. Studies on nuclear exoribonucleases. 3. Isolation and properties of the enzyme from normal and malignant tissues of the mouse (1969), Biochemistry, 8, 1698-1706.
[Kumagai 1979] Kumagai, H.; Igarshi, K.; Tanaka, K.; Nakao, H.; Hirose, S. A microsomal exoribonuclease from rat liver (1979), Biochim. Biophys. Acta, 566, 192-199.
[Kumagai 1985] Kumagai, H.; Nakamura, M.; Ozaki, N.; Igarashi, K.; Hirose, S. Purification and mode of action of a microsomal exoribonuclease from rat liver (1985), Biochim. Biophys. Acta, 827, 431-438.
[Cannistraro 1999] Cannistraro, V.J.; Kennell, D. The reaction mechanism of ribonuclease II and its interaction with nucleic acid secondary structures (1999), Biochim. Biophys. Acta, 1433, 170-187.
[Piedade 1995] Piedade, J.; Zilhao, R.; Arraiano, C.M. Construction and characterisation of an absolute deletion mutant of Escherichia coli ribonuclease II (1995), FEMS Microbiol. Lett., 127, 187-194.
[Coburn 1996] Coburn, G.A.; Mackie, G.A. Overexpression, purification, and properties of Escherichia coli ribonuclease II (1996), J. Biol. Chem., 271, 1048-1053.
[Li 1994] Li, Z.; Deutscher, M.P. The role of individual exoribonucleases in processing at the 3¦end of Escherichia coli tRNA precursors (1994), J. Biol. Chem., 269, 6064-6071.
[Caruccio 1994] Caruccio, N.; Ross, J. Purification of a human polyribosome-associated 3'-5'exoribonuclease (1994), J. Biol. Chem., 269, 31814-31821.
[Hsu-Ching 1991] Hsu-Ching, C.; Stern, D.B. Specific ribonuclease activities in spinach chloroplasts promote mRNA maturation and degradation (1991), J. Biol. Chem., 266, 24205-24211.
[Guarneros 1991] Guarneros, G.; Portier, C. Different specificities of ribonuclease II and polynucleotide phosphorylase in 3'-mRNA decay (1991), Biochimie, 73, 543-549.
[Mitchell 1997] Mitchell, P.; Petfalski, E.; Shevchenko, A.; Mann, M.; Tollervey, D. The exosome: A conserved eukaryotic RNA processing complex containing multiple 3'- to 5'-exoribonucleases (1997), Cell, 91, 457-466.
[Krishna 1973] Krishna, R.V.; Ko, T.S.; Meyhack, B.; Apirion, D. On the localization of ribonucleases in bacteria (1973), FEBS Lett., 29, 105-108.
[Gagliardi 2001] Gagliardi, D.; Perrin, R.; Marechal-Drouard, L.; Grienenberger, J.M.; Leaver, C.J. Plant mitochondrial polyadenylated mRNAs are degraded by a 3'- to 5'-exoribonuclease activity, which proceeds unimpeded by stable secondary structures (2001), J. Biol. Chem., 276, 43541-43547.
[Oussenko 2000] Oussenko, I.A.; Bechhofer, D.H. The yvaJ gene of Bacillus subtilis encodes a 3-to-5exoribonuclease and is not essential in a strain lacking polynucleotide phosphorylase (2000), J. Bacteriol., 182, 2639-2642.
[Stevens 2001] Stevens, A. 5'-Exoribonuclease 1: Xrn1 (2001), Methods Enzymol., 342, 251-259.
[Cannistraro 2001] Cannistraro, V.J.; Kennell, D. Escherichia coli ribonuclease II (2001), Methods Enzymol., 342, 309-330.
[Burkard 2000] Burkard, K.T.D.; Butler, J.S. A nuclear 3'-5' exonuclease involved in mRNA degradation interacts with poly(A) polymerase and the hnRNA protein Np13p (2000), Mol. Cell. Biol., 20, 604-616.
[Andrulis 2002] Andrulis, E.D.; Werner, J.; Nazarian, A.; Erdjument-Bromage, H.; Tempst, P.; Lis, J.T. The RNA processing exosome is linked to elongating RNA polymerase II in Drosophila (2002), Nature, 420, 837-841.
[Chekanova 2002] Chekanova, J.A.; Dutko, J.A.; Mian, I.S.; Belostotsky, D.A. Arabidopsis thaliana exosome subunit AtRrp4p is a hydrolytic 3' -> 5' exonuclease containing S1 and KH RNA-binding domains (2002), Nucleic Acids Res., 30, 695-700.
[Jiang 2002] Jiang, T.; Altman, S. A protein subunit of human RNase P, Rpp14, and its interacting partner, OIP2, have 3'->5' exoribonuclease activity (2002), Proc. Natl. Acad. Sci. USA, 99, 5295-5300.
[Amblar 2005] Amblar, M.; Arraiano, C.M. A single mutation in Escherichia coli ribonuclease II inactivates the enzyme without affecting RNA binding (2005), FEBS J., 272, 363-374.
[Espert 2006] Espert, L.; Eldin, P.; Gongora, C.; Bayard, B.; Harper, F.; Chelbi-Alix, M.K.; Bertrand, E.; Degols, G.; Mechti, N. The exonuclease ISG20 mainly localizes in the nucleolus and the Cajal (Coiled) bodies and is associated with nuclear SMN protein-containing complexes (2006), J. Cell. Biochem., 98, 1320-1333.
[Espert 2005] Espert, L.; Degols, G.; Lin, Y.L.; Vincent, T.; Benkirane, M.; Mechti, N. Interferon-induced exonuclease ISG20 exhibits an antiviral activity against human immunodeficiency virus type 1 (2005), J. Gen. Virol., 86, 2221-2229.
[Brecht 2005] Brecht, M.; Niemann, M.; Schluter, E.; Muller, U.F.; Stuart, K.; Goringer, H.U. TbMP42, a protein component of the RNA editing complex in african trypanosomes, has endo-exoribonuclease activity (2005), Mol. Cell, 17, 621-630.
[Kennedy 2004] Kennedy, S.; Wang, D.; Ruvkun, G. A conserved siRNA-degrading RNase negatively regulates RNA interference in C. elegans (2004), Nature, 427, 645-649.
[Bollenbach 2004] Bollenbach, T.J.; Schuster, G.; Stern, D.B. Cooperation of endo- and exoribonucleases in chloroplast mRNA turnover (2004), Prog. Nucleic Acid Res. Mol. Biol., 78, 305-337.
[Amblar 2007] Amblar, M.; Barbas, A.; Gomez-Puertas, P.; Arraiano, C.M. The role of the S1 domain in exoribonucleolytic activity: substrate specificity and multimerization (2007), RNA, 13, 317-327.
[McVey 2006] McVey, C.E.; Amblar, M.; Barbas, A.; Cairrao, F.; Coelho, R.; Romao, C.; Arraiano, C.M.; Carrondo, M.A.; Frazao, C. Expression, purification, crystallization and preliminary diffraction data characterization of Escherichia coli ribonuclease II (RNase II) (2006), Acta Crystallogr. Sect. F, 62, 684-687.
[Amblar 2006] Amblar, M.; Barbas, A.; Fialho, A.M.; Arraiano, C.M. Characterization of the functional domains of Escherichia coli RNase II (2006), J. Mol. Biol., 360, 921-933.
[Zuo 2006] Zuo, Y.; Vincent, H.A.; Zhang, J.; Wang, Y.; Deutscher, M.P.; Malhotra, A. Structural basis for processivity and single-strand specificity of RNase II (2006), Mol. Cell, 24, 149-156.
[Schneider 2007] Schneider, C.; Anderson, J.T.; Tollervey, D. The exosome subunit Rrp44 plays a direct role in RNA substrate recognition (2007), Mol. Cell, 27, 324-331.
[Dziembowski 2007] Dziembowski, A.; Lorentzen, E.; Conti, E.; Seraphin, B. A single subunit, Dis3, is essentially responsible for yeast exosome core activity (2007), Nat. Struct. Mol. Biol., 14, 15-22.
[Frazao 2006] Frazao, C.; McVey, C.E.; Amblar, M.; Barbas, A.; Vonrhein, C.; Arraiano, C.M.; Carrondo, M.A. Unravelling the dynamics of RNA degradation by ribonuclease II and its RNA-bound complex (2006), Nature, 443, 110-114.
[Mohanty 2007] Mohanty, B.K.; Kushner, S.R. Ribonuclease P processes polycistronic tRNA transcripts in Escherichia coli independent of ribonuclease E (2007), Nucleic Acids Res., 35, 7614-7625.
[Murakami 2007] Murakami, H.; Goto, D.B.; Toda, T.; Chen, E.S.; Grewal, S.I.; Martienssen, R.A.; Yanagida, M. Ribonuclease activity of Dis3 is required for mitotic progression and provides a possible link between heterochromatin and kinetochore function (2007), PLoS ONE, 2, e317.
[Wang 2007] Wang, H.W.; Wang, J.; Ding, F.; Callahan, K.; Bratkowski, M.A.; Butler, J.S.; Nogales, E.; Ke, A. Architecture of the yeast Rrp44 exosome complex suggests routes of RNA recruitment for 3 end processing (2007), Proc. Natl. Acad. Sci. USA, 104, 16844-16849.
[Katekaew 2006] Katekaew, S.; Torikata, T.; Araki, T. The complete amino acid sequence of green turtle (Chelonia mydas) egg white ribonuclease (2006), Protein J., 25, 316-327.
[Awano 2008] Awano, N.; Inouye, M.; Phadtare, S. RNase activity of polynucleotide phosphorylase is critical at low temperature in Escherichia coli and is complemented by RNase II (2008), J. Bacteriol., 190, 5924-5933.
[Fonseca 2008] Fonseca, P.; Moreno, R.; Rojo, F. Genomic analysis of the role of RNase R in the turnover of Pseudomonas putida mRNAs (2008), J. Bacteriol., 190, 6258-6263.
[Barbas 2008] Barbas, A.; Matos, R.G.; Amblar, M.; López-Vinas, E.; Gomez-Puertas, P.; Arraiano, C.M. New insights into the mechanism of RNA degradation by ribonuclease II identification of the residue responsible for setting the RNase II end product (2008), J. Biol. Chem., 283, 13070-13076.
[Ueki 2008] Ueki, M.; Takeshita, H.; Fujihara, J.; Takatsuka, H.; Yuasa, I.; Iida, R.; Yasuda, T. Three single nucleotide polymorphisms leading to non-synonymous amino acid substitution in the human ribonuclease 2 and angiogenin genes exhibit markedly less genetic heterogeneity in six populations (2008), Cell Biochem. Funct., 26, 718-722.
[Nordick 2008] Nordick, K.; Hoffman, M.G.; Betz, J.L.; Jaehning, J.A. Direct interactions between the Paf1 complex and a cleavage and polyadenylation factor are revealed by dissociation of Paf1 from RNA polymerase II (2008), Eukaryot. Cell, 7, 1158-1167.
[Charpentier 2008] Charpentier, X.; Faucher, S.P.; Kalachikov, S.; Shuman, H.A. Loss of RNase R induces competence development in Legionella pneumophila (2008), J. Bacteriol., 190, 8126-8136.
[Vincent 2009] Vincent, H.A.; Deutscher, M.P. The roles of individual domains of RNase R in substrate binding and exoribonuclease activity. The nuclease domain is sufficient for digestion of structured RNA (2009), J. Biol. Chem., 284, 486-494.
[Arraiano 2008] Arraiano, C.M.; Barbas, A.; Amblar, M. Characterizing ribonucleases in vitro examples of synergies between biochemical and structural analysis (2008), Methods Enzymol., 447, 131-160.
[Lorentzen 2008] Lorentzen, E.; Basquin, J.; Tomecki, R.; Dziembowski, A.; Conti, E. Structure of the active subunit of the yeast exosome core, Rrp44: diverse modes of substrate recruitment in the RNase II nuclease family (2008), Mol. Cell, 29, 717-728.
[Domingues 2009] Domingues, S.; Matos, R.G.; Reis, F.P.; Fialho, A.M.; Barbas, A.; Arraiano, C.M. Biochemical characterization of the RNase II family of exoribonucleases from the human pathogens Salmonella typhimurium and Streptococcus pneumoniae (2009), Biochemistry, 48, 11848-11857.
[Barbas 2009] Barbas, A.; Matos, R.G.; Amblar, M.; Lopez-Vinas, E.; Gomez-Puertas, P.; Arraiano, C.M. Determination of key residues for catalysis and RNA cleavage specificity: one mutation turns RNase II into a "SUPER-ENZYME" (2009), J. Biol. Chem., 284, 20486-20498.
[Garza-Sanchez 2009] Garza-Sanchez, F.; Shoji, S.; Fredrick, K.; Hayes, C.S. RNase II is important for A-site mRNA cleavage during ribosome pausing (2009), Mol. Microbiol., 73, 882-897.
[Matos 2010] Matos, R.G.; Barbas, A.; Arraiano, C.M. Comparison of EMSA and SPR for the characterization of RNA-RNase II complexes (2010), Protein J., 29, 394-397.
[Matos 2011] Matos, R.G.; Barbas, A.; Gomez-Puertas, P.; Arraiano, C.M. Swapping the domains of exoribonucleases RNase II and RNase R: conferring upon RNase II the ability to degrade ds RNA (2011), Proteins, 79, 1853-1867.
[Lu 2014] Lu, F.; Taghbalout, A. The Escherichia coli major exoribonuclease RNase II is a component of the RNA degradosome (2014), Biosci. Rep., 34, e00166.
[Lu 2013] Lu, F.; Taghbalout, A. Membrane association via an amino-terminal amphipathic helix is required for the cellular organization and function of RNase II (2013), J. Biol. Chem., 288, 7241-7251.
[Germain 2012] Germain, A.; Kim, S.H.; Gutierrez, R.; Stern, D.B. Ribonuclease II preserves chloroplast RNA homeostasis by increasing mRNA decay rates, and cooperates with polynucleotide phosphorylase in 3 end maturation (2012), Plant J., 72, 96-971.
[Matos 2012] Matos, R.G.; Fialho, A.M.; Giloh, M.; Schuster, G.; Arraiano, C.M. The rnb gene of Synechocystis PCC6803 encodes a RNA hydrolase displaying RNase II and not RNase R enzymatic properties (2012), PLoS ONE, 7, e32690.
[Hsu 2015] Hsu, C.H.; Chang, C.F.; Liao, Y.D.; Wu, S.H.; Chen, C. Solution structure and base specificity of cytotoxic RC-RNase 2 from Rana catesbeiana (2015), Arch. Biochem. Biophys., 584, 70-78 .
[Pobre 2015] Pobre, V.; Arraiano, C. Next generation sequencing analysis reveals that the ribonucleases RNase II, RNase R and PNPase affect bacterial motility and biofilm formation in E. coli (2015), BMC Genomics, 16, 72-83 .
[Rother 2016] Rother, S.; Bartels, M.; Schweda, A.T.; Resch, K.; Pallua, N.; Nourbakhsh, M. NF-kappaB-repressing factor phosphorylation regulates transcription elongation via its interactions with 5'->3' exoribonuclease 2 and negative elongation factor (2016), FASEB J., 30, 174-185 .
[Reis 2019] Reis, F.P.; Barria, C.; Gomez-Puertas, P.; Gomes, C.M.; Arraiano, C.M. Identification of temperature-sensitive mutations and characterization of thermolabile RNase II variants (2019), FEBS Lett., 593, 352-360 .
[Song 2016] Song, L.; Wang, G.; Malhotra, A.; Deutscher, M.P.; Liang, W. Reversible acetylation on Lys501 regulates the activity of RNase II (2016), Nucleic Acids Res., 44, 1979-1988 .
[Zhang 2015] Zhang, Q.; Scherf, A. RNase II A new player enters the game (2015), RNA Biol., 12, 586-589 .